Text mining of the figure suggests these Homo sapiens genes: ENPP1, PKD1, TPD52, PKD2, MIR17, APP, AAAS, AAA1, PPARA, MYC, SLAMF7

Caption: Mutations of Pkd1 or Pkd2 is associated with increased expression of c-Myc. c-Myc binds to miR-17∼92 promoter and enhances its transcription in cystic kidneys. The miR-17∼92 primary transcript is processed to yield the individual mature miRNAs. In the cytoplasm, the mature miRNAs (miR-17 and miR-19) bind to Pparα 3′-UTR. PPARα is known to regulate the expression of key metabolic genes involved in mitochondrial OXPHOS pathway. miR-17 and miR-19 binding to Pparα 3′-UTR lead to reduced Pparα expression, which in turn affects mitochondrial metabolism in kidney epithelial cells.
Paper: microRNA-17 family promotes polycystic kidney disease progression through modulation of mitochondrial metabolism. Sachin Hajarnis, et al. Nat Commun. 2017;8:14395. PMC5316862, F10
Pathway figure: microRNA-17 family promotes polycystic kidney disease progression through modulation of mitochondrial metabolism
